Organism: Escherichia coli K-12 MG1655
General function: transmembrane transport
Specific function: Could be involved in the export and assembly of the putative YbgD fimbrial subunit across the outer membrane.

Gene Ontology:
Function: cell outer membrane; fimbrial usher porin activity; integral component of membrane; pilus assembly; transmembrane transport

Protein: Uncharacterized outer membrane usher protein YbgQ (ybgQ, b0718, UniProt P75750)